BMI1 (Homo sapiens): relations recorded in PhosphoSitePlus

BMI1 has its phosphorylation controlled by AKT1 [PMID 23092893, 23312004]; AKT2 [PMID 23092893, 23312004]; CSNK2A1 [PMID 27251275, 28270146].